(S)-beta-macrocarpene + reduced [NADPH--hemoprotein reductase] + O2 = [(4S)-4-(5,5-dimethylcyclohex-1-en-1-yl)-cyclohex-1-en-1-yl]methanol + oxidized [NADPH--hemoprotein reductase] + H2O + H(+)
Rhea reaction RHEA:57548

Left side:
- (S)-beta-macrocarpene [(S)-β-macrocarpene]: CHEBI:61344; formula C15H24, charge 0; SMILES CC1=CC[C@@H](C2=CCCC(C)(C)C2)CC1
- reduced [NADPH--hemoprotein reductase]: GENERIC:11964; reactive part FMNH2 (CHEBI:57618)
- O2 [dioxygen]: CHEBI:15379; formula O2, charge 0; SMILES O=O
Right side:
- [(4S)-4-(5,5-dimethylcyclohex-1-en-1-yl)-cyclohex-1-en-1-yl]methanol [(S)-β-macrocarpen-15-ol]: CHEBI:141850; formula C15H24O, charge 0; SMILES CC1(C)CCC=C([C@@H]2CC=C(CO)CC2)C1
- oxidized [NADPH--hemoprotein reductase]: GENERIC:11965; reactive part FMN (CHEBI:58210)
- H2O [water]: CHEBI:15377; formula H2O, charge 0; SMILES O
- H(+) [hydron]: CHEBI:15378; formula H, charge 1; SMILES [H+]
Reaction SMILES (left to right): [H][C@@]1(C2=CCCC(C)(C)C2)CC=C(C)CC1.CC1=C(C)C=C2C(=C1)NC1=C(NC(=O)NC1=O)N2C[C@H](O)[C@H](O)[C@H](O)COP(=O)([O-])[O-].O=O>>[H][C@@]1(C2=CCCC(C)(C)C2)CC=C(CO)CC1.CC1=C(C)C=C2C(=C1)/N=C1/C(=O)[N-]C(=O)N=C1N2C[C@H](O)[C@H](O)[C@H](O)COP(=O)([O-])[O-].[H]O[H].[H+]
Status: approved, chemically balanced.
Cross-references: MetaCyc RXN-12656
Comment: RHEA:57548 part-of RHEA:57544

Literature: PMID:26471326, PMID:21690302
